# Nuclear histone-HAT1-associated multichaperone complex, ASF1B variant
Organism: Homo sapiens
Complex Portal accession: CPX-26599
Also called: Histone co-chaperone complex

Type B histone acetyltransferase (HAT-B) containing multichaperone complex capable of acetylating both free histones and nucleosomes by transferring an acetyl group from acetyl coenzyme A (CHEBI:15351) to acetyllysine (CHEBI:17752). Required for chromatin assembly following DNA replication. Complex both directly and indirectly influences genome stability and integrity, gene transcription, as well as DNA replication and repair. Complex buffers newly formed soluble H3-H4 dimers accumulated during replication stress, possibly also re-actylating evicted H3-H4 dimers. Both splicing variants of NASP (testicular (tNASP, P49321-1 and somatic (sNASP, P49321-2, part of this multi-chaperone complex) are required to maintain a soluble pool of the H3-H4 dimers during the cell cyle and shield them from degradation by chaperone-mediated autophagy.

Properties: The HAT1-RBBP7 (CPX-26584) core complex initially interacts with newly synthesized H3 and H4 histones to acetylate lysine 5 and 12 of H4 in the cytoplasm. This is followed the conserved H3-H4 chaperone NASP interacting with HAT1, the bulk of which is thought to occur in the nucleus. A subsequent interaction with ASF1B (or ASF1A, see CPX-26601) then facilitates H3/H4 association with IPO4 (Q8TEX9) before transport into the nucleus.

Gene Ontology: histone acetyltransferase complex (GO:0000123); nucleus (GO:0005634); histone H4 acetyltransferase activity (GO:0010485); histone chaperone activity (GO:0140713); histone binding (GO:0042393)

Components:
- HAT1 (Histone acetyltransferase type B catalytic subunit, UniProt O14929)
- NASP (Nuclear autoantigenic sperm protein, UniProt P49321-2)
- RBBP7 (Histone-binding protein RBBP7, UniProt Q16576)
- ASF1B (Histone chaperone ASF1B, UniProt Q9NVP2)

EC: 2.3.1.48
Rhea reactions: RHEA:45948
Evidence: biological system reconstruction evidence based on inference from background scientific knowledge used in manual assertion (ECO:0005547)
References: PMID 22615379, PMID 35489058, PMID 30177573, PMID 35393344